Dronedarone hydrochloride (USP)
KEGG drug D03914
Also called: Multaq (TN)

[Properties]
  Formula: C31H44N2O5S. HCl
  Exact mass: 592.2738
  Mol weight: 593.22

[Efficacy]
  Antiarrhythmic

[Targets]
  CACNA1-L
  KCND3
  KCNH2
  KCNQ1
  KCNJ3
  KCNJ5
  KCNJ11
  ADRA1
  ADRB1

[Pathways of the targets]
  MAPK signaling pathway (hsa04010)
  Calcium signaling pathway (hsa04020)
  Cardiac muscle contraction (hsa04260)
  Adrenergic signaling in cardiomyocytes (hsa04261)
  Vascular smooth muscle contraction (hsa04270)

[Metabolism]
  Enzyme: CYP3A

[Interactions]
  CYP inhibition: CYP3A, CYP2D6
  Transporter inhibition: ABCB1

[Class]
  Cardiovascular agent
  DG01575  Calcium channel blocker
  DG01496  Calcium channel L type blocker
  DG01456  Adrenergic receptor agonist
  DG01653  Antiarrhythmics
  DG01648  Class III antiarrhythmic agent
  Metabolizing enzyme substrate
  DG01633  CYP3A/CYP3A4 substrate
  Metabolizing enzyme inhibitor
  DG01645  CYP2D6 inhibitor
  DG02852  CYP3A/CYP3A4 inhibitor
  Transporter inhibitor
  DG01622  ABCB1 inhibitor

[Classification]
  Anatomical Therapeutic Chemical (ATC) classification > C CARDIOVASCULAR SYSTEM > C01 CARDIAC THERAPY > C01B ANTIARRHYTHMICS, CLASS I AND III > C01BD Antiarrhythmics, class III > C01BD07 Dronedarone
  USP drug classification > Cardiovascular Agents > Antiarrhythmics > Vaughn Williams-Class III > Dronedarone
  Drug groups > Cardiovascular agent > DG01575  Calcium channel blocker > DG01496  Calcium channel L type blocker > DG00207  Dronedarone
  Drug groups > Cardiovascular agent > DG01456  Adrenergic receptor agonist > DG00207  Dronedarone
  Drug groups > Cardiovascular agent > DG01653  Antiarrhythmics > DG01648  Class III antiarrhythmic agent > DG00207  Dronedarone
  Drug groups > Metabolizing enzyme substrate > DG01633  CYP3A/CYP3A4 substrate > DG00207  Dronedarone
  Drug groups > Metabolizing enzyme inhibitor > DG01645  CYP2D6 inhibitor > DG00207  Dronedarone
  Drug groups > Metabolizing enzyme inhibitor > DG02852  CYP3A/CYP3A4 inhibitor > DG00207  Dronedarone
  Drug groups > Transporter inhibitor > DG01622  ABCB1 inhibitor > DG00207  Dronedarone
  Drug classes > Cardiovascular agent > DG01653  Antiarrhythmics
  Target-based classification of drugs > G Protein-coupled receptors > Rhodopsin family > Adrenaline > ADRA1
  Target-based classification of drugs > G Protein-coupled receptors > Rhodopsin family > Adrenaline > ADRB1
  Target-based classification of drugs > Ion channels > Voltage-gated ion channels > Calcium channels > CACNA1-L
  Target-based classification of drugs > Ion channels > Voltage-gated ion channels > Potassium channels > KCND3
  Target-based classification of drugs > Ion channels > Voltage-gated ion channels > Potassium channels > KCNH2
  Target-based classification of drugs > Ion channels > Voltage-gated ion channels > Potassium channels > KCNQ1
  Target-based classification of drugs > Ion channels > Voltage-gated ion channels > Inward rectifier channels (Kir) > KCNJ3
  Target-based classification of drugs > Ion channels > Voltage-gated ion channels > Inward rectifier channels (Kir) > KCNJ5
  Target-based classification of drugs > Ion channels > Voltage-gated ion channels > Inward rectifier channels (Kir) > KCNJ11
  New drug approvals in the USA [br08319.html] > New molecular entities and new therapeutic biological products
  New drug approvals in Europe [br08329.html] > European public assessment reports (EPAR) authorised medicine
  New drug approvals in the USA, Europe and Japan [br08328.html] > Approval dates by FDA, EMA and PMDA
  Drug metabolizing enzymes and transporters [br08309.html] > Drug metabolizing enzymes
  Drug metabolizing enzymes and transporters [br08309.html] > Drug transporters

[Comment]
  Amiodarone derivative
  ATC code: C01BD07
  Chemical structure group: DG00207
  Product (DG00207): D03914<US>

[Cross-references]
  CAS: 141625-93-6
  PubChem: 17397988
  LigandBox: D03914
